PACS-2 Akt site and NLS together modulate membrane traffic, TRAIL-induced apoptosis, MAM integrity and the response to DNA damage
Caught in the act – protein adaptation and the expanding roles of the PACS proteins in tissue homeostasis and disease. Gary Thomas, et al. J Cell Sci. 2017 Jun 1;130(11):1865-1876. PMC5482974, F4

The PACS-2 Akt site and NLS together modulate membrane traffic, TRAIL-induced apoptosis, MAM integrity and the response to DNA damage. (A) Protein trafficking. Akt-phosphorylated pSer437-PACS-2 (pPACS-2) interacts with ADAM17 on early endosomes (EE) and mediates delivery of the protease to the cell surface where it sheds EGF ligands to stimulate EGFR signaling. In the absence of PACS-2, ADAM17 is degraded in lysosomes (Lys.). (B) TRAIL-induced MOMP. TRAIL triggers dephosphorylation of PACS-2 Ser437, which mediates two trafficking steps required for MOMP. In one trafficking step, PACS-2 binds full-length Bid and translocates Bid to mitochondria. In the other trafficking step, PACS-2 forms a complex with Bim and Bax on lysosomes called the PIXosome, which is required for lysosome membrane permeabilization to release cathepsin B (cath. B). (C) MAMS. Top panel: insulin or growth factors trigger activation of mTORC2 on mitochondria-associated membranes (MAMs; green shading at the ER–mitochondria contact site), which activates Akt to phosphorylate PACS-2. In turn, pPACS-2 increases MAM contacts, which may modulate ER–mitochondria exchange and support increased lipogenesis. The ? denotes signaling pathways that may lead to Akt-dependent phosphorylation of PACS-2 independent of MAM-localized TORC2. Bottom panel: in starved cells or cells treated with TRAIL, Akt is inhibited and PACS-2 Ser437 is dephosphorylated by a protein phosphatase (PPase). Dephosphorylated PACS-2 in turn remodels MAMs (red shading at the ER–mitochondria contact site), which may reduce lipogenesis but increase ER–mitochondrial Ca2+ exchange as well as induction of autophagy. (D) DNA damage response. Top panel: to support induction of the NF-κB and Bcl-xL anti-apoptotic pathway, cytoplasmic PACS-2 interacts with a pool of ATM released from the nucleus and maintains the DNA damage kinase in the cytoplasm. The cytoplasmic ATM then triggers activation of the canonical IκBα–NF-κB pathway that leads to induction of anti-apoptotic Bcl-xL. Bottom panel: to support induction of the p53–p21 cell cycle arrest pathway, pPACS-2 traffics to the nucleus where it binds and inhibits SIRT1 to protect acetylation of p53 bound to the p21 promoter, promoting p21 induction and cell cycle arrest. Green arrows, pro-survival-anabolic pathways mediated by pPACS-2. Red arrows, apoptotic or catabolic pathways mediated by dephosphorylated PACS-2. Ac, acetylation; DDR, DNA-damage response.

Candidate Homo sapiens genes, from OCR of the figure and alias matching: EGF, ADAM17, ATM, BID, SIRT1, BAX
